Amino Acid Biosynthesis (MetaCyc pathway class)

ModelSEED biochemistry holds 344 reactions in this class.

Narrower classes: Ammonia Assimilation; Glycine Biosynthesis; L-alanine Biosynthesis; L-arginine Biosynthesis; L-asparagine Biosynthesis; L-aspartate Biosynthesis; L-citrulline Biosynthesis; L-cysteine Biosynthesis; L-glutamate Biosynthesis; L-glutamine Biosynthesis; L-glutamine Degradation; L-histidine Biosynthesis; L-homocysteine Degradation; L-isoleucine Biosynthesis; L-leucine Biosynthesis; L-lysine Biosynthesis; L-methionine Biosynthesis; L-methionine De Novo Biosynthesis; L-methionine Salvage; L-Ornithine Biosynthesis; L-phenylalanine Biosynthesis; L-proline Biosynthesis; L-proline Degradation; L-pyrrolysine Biosynthesis; L-selenocysteine Biosynthesis; L-serine Biosynthesis; L-threonine Biosynthesis; L-tryptophan Biosynthesis; L-tyrosine Biosynthesis; L-valine Biosynthesis; Modification of Amino Acid Within Proteins; Other Amino Acid Biosynthesis; Proteinogenic Amino Acid Biosynthesis; S-adenosyl-L-methionine cycle; S-methyl-5-thio-α-D-ribose 1-phosphate degradation; Selenium Metabolism; Seleno-Amino Acid Detoxification

Pathways whose reactions all fall in this class (165):
- β-alanine biosynthesis I (4 reactions)
- β-alanine biosynthesis II (6 reactions)
- β-alanine biosynthesis III (1 reactions)
- β-alanine biosynthesis IV (4 reactions)
- 3-dehydroquinate biosynthesis I (2 reactions)
- 3-hydroxy-L-homotyrosine biosynthesis (5 reactions)
- 4-hydroxy-4-methyl-L-glutamate biosynthesis (2 reactions)
- 4-hydroxyphenylpyruvate biosynthesis (1 reactions)
- 4-methyl-proline biosynthesis (5 reactions)
- ammonia assimilation cycle I (2 reactions)
- ammonia assimilation cycle II (2 reactions)
- ammonia assimilation cycle III (2 reactions)
- assimilatory sulfate reduction I (5 reactions)
- chorismate biosynthesis from 3-dehydroquinate (10 reactions)
- chorismate biosynthesis I (12 reactions)
- cyanide degradation (1 reactions)
- cyanide detoxification I (3 reactions)
- D-cycloserine biosynthesis (5 reactions)
- D-serine degradation (3 reactions)
- D-serine metabolism (4 reactions)
- diphthamide biosynthesis I (archaea) (4 reactions)
- diphthamide biosynthesis II (eukaryotes) (5 reactions)
- glycine biosynthesis I (2 reactions)
- glycine biosynthesis II (4 reactions)
- glycine biosynthesis III (1 reactions)
- glycine biosynthesis IV (1 reactions)
- glycine cleavage (4 reactions)
- homocysteine and cysteine interconversion (3 reactions)
- hypusine biosynthesis (7 reactions)
- imidazole-lactate degradation (4 reactions)
- L-alanine biosynthesis I (3 reactions)
- L-alanine biosynthesis II (1 reactions)
- L-alanine biosynthesis III (2 reactions)
- L-alanine degradation III (1 reactions)
- L-arginine biosynthesis I (via L-ornithine) (9 reactions)
- L-arginine biosynthesis II (acetyl cycle) (9 reactions)
- L-arginine biosynthesis III (via N-acetyl-L-citrulline) (9 reactions)
- L-arginine biosynthesis IV (archaebacteria) (9 reactions)
- L-arginine degradation I (arginase pathway) (3 reactions)
- L-arginine degradation VI (arginase 2 pathway) (6 reactions)
- L-arginine degradation VII (arginase 3 pathway) (1 reactions)
- L-asparagine biosynthesis I (1 reactions)
- L-asparagine biosynthesis II (1 reactions)
- L-asparagine biosynthesis III (tRNA-dependent) (2 reactions)
- L-asparagine degradation I (1 reactions)
- L-aspartate biosynthesis (1 reactions)
- L-aspartate degradation I (1 reactions)
- L-citrulline biosynthesis (8 reactions)
- L-cysteine biosynthesis I (2 reactions)
- L-cysteine biosynthesis II (tRNA-dependent) (3 reactions)
- L-cysteine biosynthesis III (from L-homocysteine) (4 reactions)
- L-cysteine biosynthesis IX (Trichomonas vaginalis) (3 reactions)
- L-cysteine biosynthesis V (mycobacteria) (4 reactions)
- L-cysteine biosynthesis VI (from L-methionine) (6 reactions)
- L-cysteine biosynthesis VII (from S-sulfo-L-cysteine) (6 reactions)
- L-cysteine biosynthesis VIII (Thermococcus kodakarensis) (2 reactions)
- L-glutamate and L-glutamine biosynthesis (7 reactions)
- L-glutamate biosynthesis I (1 reactions)
- L-glutamate biosynthesis II (3 reactions)
- L-glutamate biosynthesis III (1 reactions)
- L-glutamate biosynthesis IV (1 reactions)
- L-glutamate biosynthesis V (1 reactions)
- L-glutamate degradation I (1 reactions)
- L-glutamate degradation II (2 reactions)
- L-glutamate degradation X (3 reactions)
- L-glutamine biosynthesis I (1 reactions)
- L-glutamine biosynthesis III (10 reactions)
- L-glutamine degradation I (1 reactions)
- L-glutamine degradation II (1 reactions)
- L-histidine biosynthesis (10 reactions)
- L-histidine degradation IV (4 reactions)
- L-homocysteine biosynthesis (2 reactions)
- L-homomethionine biosynthesis (8 reactions)
- L-homophenylalanine biosynthesis (7 reactions)
- L-homoserine biosynthesis (5 reactions)
- L-isoleucine biosynthesis I (from threonine) (7 reactions)
- L-isoleucine biosynthesis II (8 reactions)
- L-isoleucine biosynthesis III (7 reactions)
- L-isoleucine biosynthesis IV (7 reactions)
- L-isoleucine biosynthesis V (3 reactions)
- L-leucine biosynthesis (6 reactions)
- L-lysine biosynthesis I (10 reactions)
- L-lysine biosynthesis II (10 reactions)
- L-lysine biosynthesis III (8 reactions)
- L-lysine biosynthesis IV (9 reactions)
- L-lysine biosynthesis V (14 reactions)
- L-lysine biosynthesis VI (8 reactions)
- L-methionine biosynthesis I (8 reactions)
- L-methionine biosynthesis II (plants) (6 reactions)
- L-methionine biosynthesis III (5 reactions)
- L-methionine biosynthesis IV (archaea) (5 reactions)
- L-methionine degradation I (to L-homocysteine) (3 reactions)
- L-methionine salvage cycle I (bacteria and plants) (11 reactions)
- L-methionine salvage cycle II (plants) (10 reactions)
- L-methionine salvage cycle III (10 reactions)
- L-methionine salvage from L-homocysteine (4 reactions)
- L-Nδ-acetylornithine biosynthesis (8 reactions)
- L-ornithine biosynthesis I (5 reactions)
- L-ornithine biosynthesis II (6 reactions)
- L-phenylalanine biosynthesis I (3 reactions)
- L-phenylalanine biosynthesis II (3 reactions)
- L-phenylalanine biosynthesis III (cytosolic, plants) (2 reactions)
- L-proline biosynthesis I (6 reactions)
- L-proline biosynthesis II (from arginine) (8 reactions)
- L-proline biosynthesis III (7 reactions)
- L-proline biosynthesis IV (2 reactions)
- L-proline degradation (3 reactions)
- L-pyrrolysine biosynthesis (4 reactions)
- L-selenocysteine biosynthesis I (bacteria) (3 reactions)
- L-selenocysteine biosynthesis II (archaea and eukaryotes) (5 reactions)
- L-serine biosynthesis I (3 reactions)
- L-serine biosynthesis II (6 reactions)
- L-threonine biosynthesis (2 reactions)
- L-tryptophan biosynthesis (6 reactions)
- L-tyrosine biosynthesis I (3 reactions)
- L-tyrosine biosynthesis II (3 reactions)
- L-tyrosine biosynthesis III (3 reactions)
- L-tyrosine biosynthesis IV (1 reactions)
- L-valine biosynthesis (6 reactions)
- nitric oxide biosynthesis II (mammals) (4 reactions)
- protein citrullination (1 reactions)
- S-adenosyl-L-methionine biosynthesis (1 reactions)
- S-adenosyl-L-methionine cycle I (5 reactions)
- S-adenosyl-L-methionine cycle II (4 reactions)
- S-methyl-5'-thioadenosine degradation I (2 reactions)
- S-methyl-5'-thioadenosine degradation II (1 reactions)
- S-methyl-5'-thioadenosine degradation IV (1 reactions)
- S-methyl-5-thio-α-D-ribose 1-phosphate degradation I (6 reactions)
- S-methyl-5-thio-α-D-ribose 1-phosphate degradation II (4 reactions)
- S-methyl-L-methionine cycle (2 reactions)
- selenate reduction (6 reactions)
- seleno-amino acid biosynthesis (plants) (3 reactions)
- seleno-amino acid detoxification and volatilization I (2 reactions)
- seleno-amino acid detoxification and volatilization II (6 reactions)
- seleno-amino acid detoxification and volatilization III (1 reactions)
- spermidine biosynthesis I (2 reactions)
- sulfate activation for sulfonation (3 reactions)
- superpathway of ammonia assimilation (plants) (3 reactions)
- superpathway of aromatic amino acid biosynthesis (23 reactions)
- superpathway of branched chain amino acid biosynthesis (19 reactions)
- superpathway of L-alanine biosynthesis (6 reactions)
- superpathway of L-asparagine biosynthesis (2 reactions)
- superpathway of L-aspartate and L-asparagine biosynthesis (4 reactions)
- superpathway of L-citrulline metabolism (13 reactions)
- superpathway of L-cysteine biosynthesis (fungi) (5 reactions)
- superpathway of L-cysteine biosynthesis (mammalian) (7 reactions)
- superpathway of L-homoserine and L-methionine biosynthesis (13 reactions)
- superpathway of L-isoleucine biosynthesis I (15 reactions)
- superpathway of L-lysine, L-threonine and L-methionine biosynthesis I (24 reactions)
- superpathway of L-lysine, L-threonine and L-methionine biosynthesis II (18 reactions)
- superpathway of L-methionine biosynthesis (by sulfhydrylation) (16 reactions)
- superpathway of L-methionine biosynthesis (transsulfuration) (14 reactions)
- superpathway of L-phenylalanine and L-tyrosine biosynthesis (4 reactions)
- superpathway of L-phenylalanine biosynthesis (15 reactions)
- superpathway of L-serine and glycine biosynthesis I (5 reactions)
- superpathway of L-threonine biosynthesis (8 reactions)
- superpathway of L-tryptophan biosynthesis (18 reactions)
- superpathway of L-tyrosine biosynthesis (15 reactions)
- superpathway of S-adenosyl-L-methionine biosynthesis (14 reactions)
- superpathway of seleno-compound metabolism (17 reactions)
- superpathway of sulfate assimilation and cysteine biosynthesis (10 reactions)
- superpathway of sulfur amino acid biosynthesis (Saccharomyces cerevisiae) (10 reactions)
- trans-3-hydroxy-L-proline degradation (1 reactions)
- uracil degradation I (reductive) (3 reactions)
- urea cycle (5 reactions)